NUDT6: pathway-derived functional interactions
Reactome functional interaction network. Organism: Homo sapiens.

NUDT6 is acted on by [expression control] AR, EGR1, HOXB7.